Regulon: Zur regulon
Species: Nitrobacter winogradskyi Nb-255
Database: RegPrecise 3
Biological process: Zinc homeostasis
Effector: Zinc ion, (Zn2+)
Regulator family: FUR
Regulator locus tag: Nwi_0493
Regulog: Zur - Rhizobiales
Regulator type: Transcription factor
Regulation mode: repressor
Size: 7 genes in 2 operons
Method: comparative genomics reconstruction; positions are relative to the first gene's start codon

Regulated operons:
- PF11162-omr. Site: CAGGCGTTATATTATAACATCCG at -65 (score 5.3). Genes: PF11162 (Nwi_2630): Conserved hypothetical protein; omr (Nwi_2631): Predicted zinc-regulated TonB-dependent outer membrane transporter.
- znuC-znuB-znuA-yciC-PF00400. Site: GTGATGTTATAATATAACGGTCG at -252 (score 5.5). Genes: znuC (Nwi_0914): Zinc ABC transporter, ATP-binding protein ZnuC; znuB (Nwi_0915): Zinc ABC transporter, inner membrane permease protein ZnuB; znuA (Nwi_0916): Zinc ABC transporter, periplasmic-binding protein ZnuA; yciC (Nwi_0917): Putative zinc chaperone, COG0523 family; PF00400 (Nwi_0918): Conserved hypothetical protein.
